Organism: Pseudomonas aeruginosa PAO1
Location: Unknown
General function: metabolic process
Specific function: catalytic activity

Gene Ontology
Function: catalytic activity
Process: metabolic process

Protein: probable hydrolase (PA1202); also called ycaC